Reaction: formaldehyde (MNXM1364673) + (S)-nornicotine (MNXM738480) = (S)-nicotine (MNXM727560) + H2O (WATER)
Not balanced or not checked.
Compounds:
- formaldehyde (MNXM1364673; chebi:16842), CH2O, charge 0, SMILES [H]C([H])=O
- (S)-nornicotine (MNXM738480; chebi:190184), C9H13N2, charge 1, SMILES C1=CC([C@@H]2CCC[NH2+]2)=CN=C1
- (S)-nicotine (MNXM727560; chebi:59806), C10H15N2, charge 1, SMILES C[NH+]1CCC[C@H]1C1=CN=CC=C1
- H2O (WATER; mnx:WATER), H2O, charge 0, SMILES [H]O[H]

The same reaction in each source database:
- ModelSEED: H2O + Nicotine = Formaldehyde + 2 H+ + Nornicotine

Names: RXN66-101.c

Source identifiers: ModelSEED rxn26778
MetaNetX MNXR177895
